enabled by gjb10 Drer
Organism: Danio rerio
Type: Gene Ontology causal activity model
Gene products: gjb10

Activities:
1. activity of gjb10 [mutant phenotype: PMID 33048975]
   is causally upstream of or within heart contraction [mutant phenotype: PMID 33048975]